MNXR109642: R05506

Reaction: acetyl-CoA (MNXM1104266) + benzoyl-CoA (MNXM1363941) + 4 H(+) (MNXM1) = CoA (MNXM727276) + benzoylacetyl-CoA (MNXM735308)
Mass and charge balanced.
Compounds:
- acetyl-CoA (MNXM1104266; chebi:57288), C23H34N7O17P3S, charge -4, SMILES CC(=O)SCCNC(=O)CCNC(=O)[C@H](O)C(C)(C)COP(=O)([O-])OP(=O)([O-])OC[C@H]1O[C@@H](N2C=NC3=C2N=CN=C3N)[C@H](O)[C@@H]1OP(=O)([O-])[O-]
- benzoyl-CoA (MNXM1363941; chebi:57369), C28H36N7O17P3S, charge -4, SMILES CC(C)(COP(=O)([O-])OP(=O)([O-])OC[C@H]1O[C@@H](N2C=NC3=C2N=CN=C3N)[C@H](O)[C@@H]1OP(=O)([O-])[O-])[C@@H](O)C(=O)NCCC(=O)NCCSC(=O)C1=CC=CC=C1
- H(+) (MNXM1; mnx:PROTON), H, charge 1, SMILES [H+]
- CoA (MNXM727276; chebi:57287), C21H32N7O16P3S, charge -4, SMILES CC(C)(COP(=O)([O-])OP(=O)([O-])OC[C@H]1O[C@@H](N2C=NC3=C2N=CN=C3N)[C@H](O)[C@@H]1OP(=O)([O-])[O-])[C@@H](O)C(=O)NCCC(=O)NCCS
- benzoylacetyl-CoA (MNXM735308; chebi:27388), C30H42N7O18P3S, charge 0, SMILES CC(C)(COP(=O)(O)OP(=O)(O)OC[C@H]1O[C@@H](N2C=NC3=C2N=CN=C3N)[C@H](O)[C@@H]1OP(=O)(O)O)[C@@H](O)C(=O)NCCC(=O)NCCSC(=O)CC(=O)C1=CC=CC=C1
EC numbers: 2.3.1.-; 2.3.1.16 (acetyl-CoA C-acyltransferase)

The same reaction in each source database:
- KEGG R05506: Benzoylacetyl-CoA + CoA <=> Benzoyl-CoA + Acetyl-CoA
- MetaCyc RXN-2006: benzoyl-CoA + acetyl-CoA <=> 3-oxo-3-phenylpropanoyl-CoA + coenzyme A
- ModelSEED rxn03796 (R05506): CoA + Benzoyl acetyl-CoA = Acetyl-CoA + Benzoyl-CoA
- ModelSEED rxn23761 (RXN-2006.x): CoA + Benzoyl acetyl-CoA = Acetyl-CoA + Benzoyl-CoA
- ModelSEED rxn32718 (RXN-2006; rxn1100_r): CoA + Benzoyl acetyl-CoA = Acetyl-CoA + Benzoyl-CoA
- ModelSEED rxn33361 (rxn884_p): CoA + Benzoyl acetyl-CoA = Acetyl-CoA + Benzoyl-CoA
- ModelSEED rxn33363 (RXN-2006.m): CoA + Benzoyl acetyl-CoA = Acetyl-CoA + Benzoyl-CoA
